protein complex (DDX28; DHX30; GRSF1; FASTKD2; FASTKD5)
Homo sapiens, CORUM

Functions: mitochondrial ribosome assembly
Cell line: 143B cells
Purification: coimmunoprecipitation
Reference: PMID 25683715

Subunits (5):
- DDX28 (DEAD-box helicase 28): Probable ATP-dependent RNA helicase DDX28
- DHX30 (DExH-box helicase 30): ATP-dependent RNA helicase DHX30
- FASTKD2 (FASTK mitochondrial RNA regulator 2): FAST kinase domain-containing protein 2, mitochondrial
- FASTKD5 (FASTK mitochondrial RNA regulator 5): FAST kinase domain-containing protein 5, mitochondrial
- GRSF1 (G-rich RNA sequence binding factor 1): G-rich sequence factor 1
